Reaction: 1-Methylpyrrolinium <=> Ecgonine methyl ester
KEGG reaction R08429

Equation
1-Methylpyrrolinium <=> Ecgonine methyl ester

Compounds
1-Methylpyrrolinium (C06178, C5H10N)
Ecgonine methyl ester (C12448, C10H17NO3)

Substrate-product pairs
1-Methylpyrrolinium / Ecgonine methyl ester (RC01586)

Comment
multi-step reaction
